TMEM38B: innate immunity interactions
Curated in InnateDB. Organism: Homo sapiens.

- TMEM38B interacts with ELAVL1 (physical association; TMEM38B rna). anti bait coimmunoprecipitation, epithelial cell, cervical cancer cell line, PMID 19322201